Terpenoid metabolism

Organism: Plasmodium falciparum 3D7
Source: Malaria Parasite Metabolic Pathways (MPMP)

Proteins in the map:
- all-trans-octaprenyl-diphosphate: PF3D7_0202700 (octaprenyl pyrophosphate synthase)
- Dimethylallyl-PP transferase: PF3D7_1128400 (geranylgeranyl pyrophosphate synthase, putative)
- di-trans,poly-cis-decaprenylcistransferase: PF3D7_0826400 (cis-prenyltransferase, putative)
- Farnesyltranstransferase: PF3D7_1147500 (protein farnesyltransferase subunit beta)
- Geranyl transferase: PF3D7_0202700 (octaprenyl pyrophosphate synthase)
- Inorganic diphosphatase: PF3D7_0316300 (inorganic pyrophosphatase)
- Methyltransferase, MiaB: PF3D7_0622200 (tRNA-2-methylthio-n(6)-dimethylallyladenosine synthase)
- phytoene synthetase: PF3D7_0202700 (octaprenyl pyrophosphate synthase)
- Protein farnesyltransferase: PF3D7_1242600 (protein farnesyltransferase subunit alpha)
- protein farnesyltransferase subunit alpha: PF3D7_1242600
- Protein geranylgeranyltransferase type I: PF3D7_0602500 (geranylgeranyl transferase type-2 subunit beta, putative)
- Protein geranylgeranyltransferase type II: PF3D7_1214300 (geranylgeranyl transferase type-2 subunit beta, putative)
- Protein geranylgeranyltransferase type II: PF3D7_1214400 (ER membrane protein complex subunit 6, putative)
- Protein geranylgeranyltransferase type II: PF3D7_1442500 (geranylgeranyl transferase type-2 subunit alpha)
- Protein-S-isoprenylcysteine O-methyltransferase: PF3D7_1236800 (protein-s-isoprenylcysteine o-methyltransferase)
- tRNA isopentenyltransferase: PF3D7_1207600 (tRNA dimethylallyltransferase, putative)

Category: Biochemistry > Lipid metabolism
